3,8-divinyl protochlorophyllide a 8-vinyl-reductase (DVR, UniProt Q1H537)

Organism: Arabidopsis thaliana
EC: 1.3.1.75

Function:
3,8-divinyl protochlorophyllide a 8-vinyl-reductase is an enzyme in the chloroplast that catalyzes a reaction in the chlorophyll a biosynthesis I pathway whereby 3,8-divinyl chlorophyllide a is converted into chlorophyllide a.

Reactions catalysed:
3,8-divinyl chlorophyllide a + NADPH + Hydrogen Ion => chlorophyllide a  + NADP